# TGFB1
Organism: Homo sapiens
Identifier: P01137
Protein name: Transforming growth factor beta-1 proprotein

Regulation collected from pathway and interaction resources:
TGFBR2 (TGF-beta receptor type-2) inhibits TGFB1 [CancerCellMap, CellCall, Cui2007, DIP, HINT, HPMR, HPRD, InnateDB, IntAct, Lit-BM-17, NetPath, PhosphoPoint, SPIKE, Wang; PMID 11382746, 12729750, 8106553, 10026191, 7706250, 7878020, 9261125, 20207738, 20860622, 21054789, 21441952, 35443807, 7521335, 8389764, 10716993, 12809600, 7935686, 15034927, 18382895, 20856203, 11157754, 8242742, 11323414, 1333888, 8047140, 7852346]
TGFB1 (Transforming growth factor beta-1 proprotein) activates TGFB1 [DIP, HINT, HPRD, NetPath, SIGNOR; PMID 21677751, 10930463, 20207738, 25209176, 28117447, 30361387, 36008481, 36928178, 7935686, 8617200, 8679613, 10716993, 11278442, 11323414, 1333888, 14718519, 16885528]
ITGB8 (Integrin beta-8) activates TGFB1 [ELM, HINT, HPRD, SPIKE, SignaLink3; PMID 12415008, 22278742, 25383667, 25617764, 27033701, 28117447, 31792290, 31955848, 33961781, 36008481, 11970960, 16189514, 20870411, 23331499]
ITGB6 (Integrin beta-6) activates TGFB1 [ELM, HINT, HPRD, SignaLink3; PMID 12415008, 22278742, 25383667, 25617764, 27033701, 28117447, 31792290, 31955848, 10025398, 20870411, 23331499]
TGFBR1 (TGF-beta receptor type-1) inhibits TGFB1 [BioGRID, CellCall, Cui2007, DIP, HINT, HPMR, HPRD, NetPath, PhosphoPoint, SPIKE, Wang; PMID 8235612, 10187774, 7706250, 15597342, 20207738, 12809600, 11323414, 8047140, 7852346]
EMILIN1 (EMILIN-1) inhibits TGFB1 [ACSN, CellChatDB-cofactors; PMID 14557817, 16474430, 17934056, 20519943, 21900405, 2190045]
TGFBR3 (Transforming growth factor beta receptor type 3) activates TGFB1 [CellPhoneDB, Cui2007, DIP, HPRD, Lit-BM-17, NetPath, SPIKE, Wang; PMID 10519421, 11323414, 9312157, 7935686, 8106553, 11278442]
DCN (Decorin) inhibits TGFB1 [BioGRID, CellChatDB-cofactors, HINT, HPRD, KEGG, SPIKE, Wang; PMID 7798269, 8093006, 9675033, 7638106, 16189514]
FURIN (Furin) activates TGFB1 [ACSN, Wang; PMID 14557817, 16474430, 17934056, 20519943, 21900405]
LRRC32 (Transforming growth factor beta activator LRRC32) activates TGFB1 [HINT, IntAct, KEGG; PMID 19651619, 30361387, 33961781, 36928178]
LTBP1 (Latent-transforming growth factor beta-binding protein 1) activates (majority of sources) or inhibits TGFB1 [CellChatDB-cofactors, DIP, HINT, IntAct, KEGG, SIGNOR, Wang; PMID 21677751, 10930463, 12429738, 8432736]
MMP2 (72 kDa type IV collagenase) activates TGFB1 [ACSN, HPRD, Lit-BM-17, SIGNOR, SPIKE; PMID 21900405, 10652271, 25241761, 16189514]
THBS1 (Thrombospondin-1) activates (majority of sources) or inhibits TGFB1 [ACSN, CellChatDB-cofactors, HPRD, Wang; PMID 21900405, 22943793, 8349738, 1550960]
ACVRL1 (Activin receptor type-1-like) acts on TGFB1 [Cui2007, DIP, HINT, HPMR, HPRD, InnateDB, NetPath, PhosphoPoint, SPIKE, Wang; PMID 10187774, 10716993, 18333754]
MMP9 (Matrix metalloproteinase-9) activates TGFB1 [ACSN, Lit-BM-17, SIGNOR, Wang; PMID 21900405, 10652271, 25241761]
TGFB2 (Transforming growth factor beta-2 proprotein) inhibits TGFB1 [HINT, HPRD, Wang; PMID 11483955, 33961781, 11157754]
FKBP1A (Peptidyl-prolyl cis-trans isomerase FKBP1A) inhibits TGFB1 [BioGRID, HINT, Lit-BM-17, Wang; PMID 11960000, 23734213]
FMOD (Fibromodulin) inhibits TGFB1 [CellChatDB-cofactors, HPRD, KEGG, SPIKE; PMID 8093006, 16189514]
MMP14 (Matrix metalloproteinase-14) inhibits TGFB1 [ACSN, Wang; PMID 21900405, 21909923]
BMP3 (Bone morphogenetic protein 3) activates TGFB1 [HPRD, Wang; PMID 9434787]
CCN2 (CCN family member 2) activates TGFB1 [HPRD, Wang; PMID 10457363]
CHD3+CHD4+GATAD2A+GATAD2B+HDAC1+HDAC2+MBD2+MBD3+MTA1+MTA2+MTA3+RBBP4+RBBP7 complex inhibits TGFB1 [SPIKE; PMID 20574448]
CRIPTO (Protein Cripto) inhibits TGFB1 [SIGNOR, Wang; PMID 17030617]
DAXX (Death domain-associated protein 6) inhibits TGFB1 [HPRD, Wang; PMID 11483955]
EGR1 (Early growth response protein 1) activates TGFB1 [SPIKE; PMID 12384981]
FBN1 (Fibrillin-1) activates TGFB1 [SIGNOR; PMID 17242066]
FSTL1 (Follistatin-related protein 1) inhibits TGFB1 [KEGG, Lit-BM-17; PMID 20860622]
MMP13 (Collagenase 3) acts on TGFB1 [ACSN; PMID 21900405]
SMAD7 (SMAD family member 7) activates TGFB1 [NetPath, Wang; PMID 14718519]
Signalling regulators without a cited paper, each inhibits TGFB1: ADCYAP1, AHR, AKT1, ASPN, ATF2, BAMBI, CD109, CD8A, CLU, COPS5, CTDSP1, DACH1, EGF, EID2, ERBB2, FGF13, FGFBP1, FOSB, HGF, HOXA9, HSPB1, IL2, IL4, IL7, IRS1, ITCH, MAP2K3, MAPK14, MED15, MST1R, MTOR, NFYC, NKX2-1, NME1, NR0B2, NR3C1, PARD6A, PDK1, PIAS4, PIK3CG, PPARG, PRKAB1, PTK2, PTN, SMAD2, SMAD3, SMAD4, SMAD6, TAGLN, TGFB3, TGFBRAP1, TNF, WWP1, YBX1, YY1 [Wang]; FRZB, SFRP1 [KEGG]; INHBA, LEFTY1 [CellChatDB-cofactors, KEGG, Wang]; INHBB, INHBC, INHBE, LEFTY2 [CellChatDB-cofactors, Wang]; RAPGEF3 [HuRI, Wang]
Signalling regulators without a cited paper, each activates TGFB1: AVP, AXIN1, CAV1, CLIC4, DPP4, EDN1, EIF4E, EPAS1, EPHB2, ERBIN, FOS, GATA4, GFPT1, GRIP1, HDAC4, HIF1A, IFNG, IGFBP3, IL13, IRF6, JUN, KLF10, MAP3K11, MAP3K7, MYOM2, NFKB1, PDPK1, PIN1, PLG, RANBP3, RB1, RELA, RNASE3, RNF111, RPS6KB1, RUNX1, SFTPA2, SKIL, SPI1, SUMO1, TGFBI, TTF1, UCHL5, USF1, UTS2 [Wang]
Signalling regulators without a cited paper, each activates (majority of sources) or inhibits TGFB1: FST [CellChatDB-cofactors, Wang]
FOSB+JUN complex induces transcription of TGFB1 [CytReg, DoRothEA-A, ExTRI, NTNU.Curated, SIGNOR, TFactS, TRRUST; PMID 10708950, 10773759, 10843986, 10868915, 11053476, 11423983, 12379279, 12573136, 12794825, 12815054, 15047696, 15248184, 15546613, 15931574, 16179804, 16223572, 16327802, 16365456, 16637060, 16896927, 16978906, 18315703, 19098300, 20141610, 20222112, 20427335, 2117705, 21344377, 22429882, 22747445, 22981541, 23084979, 23437118, 2358774, 23936544, 2808430, 7818486, 8264664, 8423782]
FOSB+JUNB complex induces transcription of TGFB1 [CytReg, DoRothEA-A, ExTRI, NTNU.Curated, SIGNOR, TFactS, TRRUST; PMID 10708950, 10773759, 10843986, 10868915, 11053476, 11423983, 12379279, 12573136, 12794825, 12815054, 15047696, 15248184, 15546613, 15931574, 16179804, 16223572, 16327802, 16365456, 16637060, 16896927, 16978906, 18315703, 19098300, 20141610, 20222112, 20427335, 2117705, 21344377, 22429882, 22747445, 22981541, 23084979, 23437118, 2358774, 23936544, 2808430, 7818486, 8264664, 8423782]
FOSB+JUND complex induces transcription of TGFB1 [CytReg, DoRothEA-A, ExTRI, NTNU.Curated, SIGNOR, TFactS, TRRUST; PMID 10708950, 10773759, 10843986, 10868915, 11053476, 11423983, 12379279, 12573136, 12794825, 12815054, 15047696, 15248184, 15546613, 15931574, 16179804, 16223572, 16327802, 16365456, 16637060, 16896927, 16978906, 18315703, 19098300, 20141610, 20222112, 20427335, 2117705, 21344377, 22429882, 22747445, 22981541, 23084979, 23437118, 2358774, 23936544, 2808430, 7818486, 8264664, 8423782]
FOSL1+JUN complex induces transcription of TGFB1 [CytReg, DoRothEA-A, ExTRI, NTNU.Curated, SIGNOR, TFactS, TRRUST; PMID 10708950, 10773759, 10843986, 10868915, 11053476, 11423983, 12379279, 12573136, 12794825, 12815054, 15047696, 15248184, 15546613, 15931574, 16179804, 16223572, 16327802, 16365456, 16637060, 16896927, 16978906, 18315703, 19098300, 20141610, 20222112, 20427335, 2117705, 21344377, 22429882, 22747445, 22981541, 23084979, 23437118, 2358774, 23936544, 2808430, 7818486, 8264664, 8423782]
FOSL1+JUNB complex induces transcription of TGFB1 [CytReg, DoRothEA-A, ExTRI, NTNU.Curated, SIGNOR, TFactS, TRRUST; PMID 10708950, 10773759, 10843986, 10868915, 11053476, 11423983, 12379279, 12573136, 12794825, 12815054, 15047696, 15248184, 15546613, 15931574, 16179804, 16223572, 16327802, 16365456, 16637060, 16896927, 16978906, 18315703, 19098300, 20141610, 20222112, 20427335, 2117705, 21344377, 22429882, 22747445, 22981541, 23084979, 23437118, 2358774, 23936544, 2808430, 7818486, 8264664, 8423782]
FOSL1+JUND complex induces transcription of TGFB1 [CytReg, DoRothEA-A, ExTRI, NTNU.Curated, SIGNOR, TFactS, TRRUST; PMID 10708950, 10773759, 10843986, 10868915, 11053476, 11423983, 12379279, 12573136, 12794825, 12815054, 15047696, 15248184, 15546613, 15931574, 16179804, 16223572, 16327802, 16365456, 16637060, 16896927, 16978906, 18315703, 19098300, 20141610, 20222112, 20427335, 2117705, 21344377, 22429882, 22747445, 22981541, 23084979, 23437118, 2358774, 23936544, 2808430, 7818486, 8264664, 8423782]
FOSL2+JUN complex induces transcription of TGFB1 [CytReg, DoRothEA-A, ExTRI, NTNU.Curated, SIGNOR, TFactS, TRRUST; PMID 10708950, 10773759, 10843986, 10868915, 11053476, 11423983, 12379279, 12573136, 12794825, 12815054, 15047696, 15248184, 15546613, 15931574, 16179804, 16223572, 16327802, 16365456, 16637060, 16896927, 16978906, 18315703, 19098300, 20141610, 20222112, 20427335, 2117705, 21344377, 22429882, 22747445, 22981541, 23084979, 23437118, 2358774, 23936544, 2808430, 7818486, 8264664, 8423782]
FOSL2+JUNB complex induces transcription of TGFB1 [CytReg, DoRothEA-A, ExTRI, NTNU.Curated, SIGNOR, TFactS, TRRUST; PMID 10708950, 10773759, 10843986, 10868915, 11053476, 11423983, 12379279, 12573136, 12794825, 12815054, 15047696, 15248184, 15546613, 15931574, 16179804, 16223572, 16327802, 16365456, 16637060, 16896927, 16978906, 18315703, 19098300, 20141610, 20222112, 20427335, 2117705, 21344377, 22429882, 22747445, 22981541, 23084979, 23437118, 2358774, 23936544, 2808430, 7818486, 8264664, 8423782]
FOSL2+JUND complex induces transcription of TGFB1 [CytReg, DoRothEA-A, ExTRI, NTNU.Curated, SIGNOR, TFactS, TRRUST; PMID 10708950, 10773759, 10843986, 10868915, 11053476, 11423983, 12379279, 12573136, 12794825, 12815054, 15047696, 15248184, 15546613, 15931574, 16179804, 16223572, 16327802, 16365456, 16637060, 16896927, 16978906, 18315703, 19098300, 20141610, 20222112, 20427335, 2117705, 21344377, 22429882, 22747445, 22981541, 23084979, 23437118, 2358774, 23936544, 2808430, 7818486, 8264664, 8423782]
FOS+JUN complex induces transcription of TGFB1 [CytReg, DoRothEA-A, ExTRI, NTNU.Curated, SIGNOR, TFactS, TRRUST; PMID 10708950, 10773759, 10843986, 10868915, 11053476, 11423983, 12379279, 12573136, 12794825, 12815054, 15047696, 15248184, 15546613, 15931574, 16179804, 16223572, 16327802, 16365456, 16637060, 16896927, 16978906, 18315703, 19098300, 20141610, 20222112, 20427335, 2117705, 21344377, 22429882, 22747445, 22981541, 23084979, 23437118, 2358774, 23936544, 2808430, 7818486, 8264664, 8423782]
FOS+JUNB complex induces transcription of TGFB1 [CytReg, DoRothEA-A, ExTRI, NTNU.Curated, SIGNOR, TFactS, TRRUST; PMID 10708950, 10773759, 10843986, 10868915, 11053476, 11423983, 12379279, 12573136, 12794825, 12815054, 15047696, 15248184, 15546613, 15931574, 16179804, 16223572, 16327802, 16365456, 16637060, 16896927, 16978906, 18315703, 19098300, 20141610, 20222112, 20427335, 2117705, 21344377, 22429882, 22747445, 22981541, 23084979, 23437118, 2358774, 23936544, 2808430, 7818486, 8264664, 8423782]
FOS+JUND complex induces transcription of TGFB1 [CytReg, DoRothEA-A, ExTRI, NTNU.Curated, SIGNOR, TFactS, TRRUST; PMID 10708950, 10773759, 10843986, 10868915, 11053476, 11423983, 12379279, 12573136, 12794825, 12815054, 15047696, 15248184, 15546613, 15931574, 16179804, 16223572, 16327802, 16365456, 16637060, 16896927, 16978906, 18315703, 19098300, 20141610, 20222112, 20427335, 2117705, 21344377, 22429882, 22747445, 22981541, 23084979, 23437118, 2358774, 23936544, 2808430, 7818486, 8264664, 8423782]
JUN complex induces transcription of TGFB1 [CytReg, DoRothEA-A, ExTRI, NTNU.Curated, SIGNOR, TFactS, TRRUST; PMID 10708950, 10773759, 10843986, 10868915, 11053476, 11423983, 12379279, 12573136, 12794825, 12815054, 15047696, 15248184, 15546613, 15931574, 16179804, 16223572, 16327802, 16365456, 16637060, 16896927, 16978906, 18315703, 19098300, 20141610, 20222112, 20427335, 2117705, 21344377, 22429882, 22747445, 22981541, 23084979, 23437118, 2358774, 23936544, 2808430, 7818486, 8264664, 8423782]
JUNB complex induces transcription of TGFB1 [CytReg, DoRothEA-A, ExTRI, NTNU.Curated, SIGNOR, TFactS, TRRUST; PMID 10708950, 10773759, 10843986, 10868915, 11053476, 11423983, 12379279, 12573136, 12794825, 12815054, 15047696, 15248184, 15546613, 15931574, 16179804, 16223572, 16327802, 16365456, 16637060, 16896927, 16978906, 18315703, 19098300, 20141610, 20222112, 20427335, 2117705, 21344377, 22429882, 22747445, 22981541, 23084979, 23437118, 2358774, 23936544, 2808430, 7818486, 8264664, 8423782]
JUNB+JUND complex induces transcription of TGFB1 [CytReg, DoRothEA-A, ExTRI, NTNU.Curated, SIGNOR, TFactS, TRRUST; PMID 10708950, 10773759, 10843986, 10868915, 11053476, 11423983, 12379279, 12573136, 12794825, 12815054, 15047696, 15248184, 15546613, 15931574, 16179804, 16223572, 16327802, 16365456, 16637060, 16896927, 16978906, 18315703, 19098300, 20141610, 20222112, 20427335, 2117705, 21344377, 22429882, 22747445, 22981541, 23084979, 23437118, 2358774, 23936544, 2808430, 7818486, 8264664, 8423782]
JUND complex induces transcription of TGFB1 [CytReg, DoRothEA-A, ExTRI, NTNU.Curated, SIGNOR, TFactS, TRRUST; PMID 10708950, 10773759, 10843986, 10868915, 11053476, 11423983, 12379279, 12573136, 12794825, 12815054, 15047696, 15248184, 15546613, 15931574, 16179804, 16223572, 16327802, 16365456, 16637060, 16896927, 16978906, 18315703, 19098300, 20141610, 20222112, 20427335, 2117705, 21344377, 22429882, 22747445, 22981541, 23084979, 23437118, 2358774, 23936544, 2808430, 7818486, 8264664, 8423782]
JUN+JUNB complex induces transcription of TGFB1 [CytReg, DoRothEA-A, ExTRI, NTNU.Curated, SIGNOR, TFactS, TRRUST; PMID 10708950, 10773759, 10843986, 10868915, 11053476, 11423983, 12379279, 12573136, 12794825, 12815054, 15047696, 15248184, 15546613, 15931574, 16179804, 16223572, 16327802, 16365456, 16637060, 16896927, 16978906, 18315703, 19098300, 20141610, 20222112, 20427335, 2117705, 21344377, 22429882, 22747445, 22981541, 23084979, 23437118, 2358774, 23936544, 2808430, 7818486, 8264664, 8423782]
JUN+JUND complex induces transcription of TGFB1 [CytReg, DoRothEA-A, ExTRI, NTNU.Curated, SIGNOR, TFactS, TRRUST; PMID 10708950, 10773759, 10843986, 10868915, 11053476, 11423983, 12379279, 12573136, 12794825, 12815054, 15047696, 15248184, 15546613, 15931574, 16179804, 16223572, 16327802, 16365456, 16637060, 16896927, 16978906, 18315703, 19098300, 20141610, 20222112, 20427335, 2117705, 21344377, 22429882, 22747445, 22981541, 23084979, 23437118, 2358774, 23936544, 2808430, 7818486, 8264664, 8423782]
SP1 (Transcription factor Sp1) induces transcription of TGFB1 [CytReg, DoRothEA-A, ExTRI, NTNU.Curated, RegNetwork, SIGNOR, TRED, TRRUST, DoRothEA confidence A; PMID 10212284, 10964912, 11054406, 11114293, 11278686, 12138160, 12186868, 12615726, 15178441, 15979845, 16714330, 22415074, 23437118, 23806282, 23936544, 27974707, 2808430, 8325508, 9242631, 9580699, 9837963]
SMAD7 (SMAD family member 7) induces transcription of TGFB1 [ExTRI, TRRUST; PMID 10753944, 10887185, 11180003, 11385614, 11448947, 11912247, 14600158, 15496141, 15855807, 17074765, 17928287, 19010789, 19214138, 20631490, 22496417, 22656308, 22841502, 23633623, 9886263]
FOS (Protein c-Fos) induces transcription of TGFB1 [CytReg, ExTRI, RegNetwork, TRED, DoRothEA confidence D; PMID 10206347, 10406964, 10770487, 11223948, 12711314, 12794825, 16246896, 16637060, 16730810, 16896927, 16978906, 1901652, 2117705, 21344377, 23437118, 9515031]
JUN (Transcription factor Jun) induces transcription of TGFB1 [CytReg, DoRothEA-A, ExTRI, KEGG, NTNU.Curated, RegNetwork, SIGNOR, TFactS, TRED, DoRothEA confidence A; PMID 10843986, 12794825, 15546613, 16327802, 16365456, 16730810, 16978906, 22429882, 23437118, 23762330, 23936544, 7521696, 8058069, 8183578, 8631909]
NFKB1 complex induces transcription of TGFB1 [CytReg, ExTRI, NTNU.Curated, TRRUST; PMID 10212284, 14600158, 14975207, 15051419, 16157589, 16365456, 16572115, 19014341, 19701891, 20688878, 23195252, 23437118, 24448807, 28148567, 8662809]
NFKB1+NFKB2 complex induces transcription of TGFB1 [CytReg, ExTRI, NTNU.Curated, TRRUST; PMID 10212284, 14600158, 14975207, 15051419, 16157589, 16365456, 16572115, 19014341, 19701891, 20688878, 23195252, 23437118, 24448807, 28148567, 8662809]
NFKB1+REL complex induces transcription of TGFB1 [CytReg, ExTRI, NTNU.Curated, TRRUST; PMID 10212284, 14600158, 14975207, 15051419, 16157589, 16365456, 16572115, 19014341, 19701891, 20688878, 23195252, 23437118, 24448807, 28148567, 8662809]
NFKB1+RELA complex induces transcription of TGFB1 [CytReg, ExTRI, NTNU.Curated, TRRUST; PMID 10212284, 14600158, 14975207, 15051419, 16157589, 16365456, 16572115, 19014341, 19701891, 20688878, 23195252, 23437118, 24448807, 28148567, 8662809]
NFKB1+RELB complex induces transcription of TGFB1 [CytReg, ExTRI, NTNU.Curated, TRRUST; PMID 10212284, 14600158, 14975207, 15051419, 16157589, 16365456, 16572115, 19014341, 19701891, 20688878, 23195252, 23437118, 24448807, 28148567, 8662809]
NFKB2 complex induces transcription of TGFB1 [CytReg, ExTRI, NTNU.Curated, TRRUST; PMID 10212284, 14600158, 14975207, 15051419, 16157589, 16365456, 16572115, 19014341, 19701891, 20688878, 23195252, 23437118, 24448807, 28148567, 8662809]
NFKB2+REL complex induces transcription of TGFB1 [CytReg, ExTRI, NTNU.Curated, TRRUST; PMID 10212284, 14600158, 14975207, 15051419, 16157589, 16365456, 16572115, 19014341, 19701891, 20688878, 23195252, 23437118, 24448807, 28148567, 8662809]
NFKB2+RELA complex induces transcription of TGFB1 [CytReg, ExTRI, NTNU.Curated, TRRUST; PMID 10212284, 14600158, 14975207, 15051419, 16157589, 16365456, 16572115, 19014341, 19701891, 20688878, 23195252, 23437118, 24448807, 28148567, 8662809]
NFKB2+RELB complex induces transcription of TGFB1 [CytReg, ExTRI, NTNU.Curated, TRRUST; PMID 10212284, 14600158, 14975207, 15051419, 16157589, 16365456, 16572115, 19014341, 19701891, 20688878, 23195252, 23437118, 24448807, 28148567, 8662809]
REL complex induces transcription of TGFB1 [CytReg, ExTRI, NTNU.Curated, TRRUST; PMID 10212284, 14600158, 14975207, 15051419, 16157589, 16365456, 16572115, 19014341, 19701891, 20688878, 23195252, 23437118, 24448807, 28148567, 8662809]
RELA complex induces transcription of TGFB1 [CytReg, ExTRI, NTNU.Curated, TRRUST; PMID 10212284, 14600158, 14975207, 15051419, 16157589, 16365456, 16572115, 19014341, 19701891, 20688878, 23195252, 23437118, 24448807, 28148567, 8662809]
RELA+RELB complex induces transcription of TGFB1 [CytReg, ExTRI, NTNU.Curated, TRRUST; PMID 10212284, 14600158, 14975207, 15051419, 16157589, 16365456, 16572115, 19014341, 19701891, 20688878, 23195252, 23437118, 24448807, 28148567, 8662809]
RELB complex induces transcription of TGFB1 [CytReg, ExTRI, NTNU.Curated, TRRUST; PMID 10212284, 14600158, 14975207, 15051419, 16157589, 16365456, 16572115, 19014341, 19701891, 20688878, 23195252, 23437118, 24448807, 28148567, 8662809]
REL+RELA complex induces transcription of TGFB1 [CytReg, ExTRI, NTNU.Curated, TRRUST; PMID 10212284, 14600158, 14975207, 15051419, 16157589, 16365456, 16572115, 19014341, 19701891, 20688878, 23195252, 23437118, 24448807, 28148567, 8662809]
REL+RELB complex induces transcription of TGFB1 [CytReg, ExTRI, NTNU.Curated, TRRUST; PMID 10212284, 14600158, 14975207, 15051419, 16157589, 16365456, 16572115, 19014341, 19701891, 20688878, 23195252, 23437118, 24448807, 28148567, 8662809]
EGR1 (Early growth response protein 1) induces transcription of TGFB1 [CytReg, ENCODE-proximal, ExTRI, JASPAR, PAZAR, RegNetwork, TRED, DoRothEA confidence A; PMID 10783396, 11707452, 16138117, 16702209, 17916653, 20417179, 20690147, 26279418, 8051207, 8058069, 8794351, 8876223]
STAT3 (Signal transducer and activator of transcription 3) induces transcription of TGFB1 [CytReg, ExTRI, GEREDB, IntAct, NTNU.Curated, SIGNOR, TRRUST, DoRothEA confidence D; PMID 11114305, 16474852, 16606674, 19797626, 20939432, 20962578, 22378047, 23437118, 24315995, 24504366, 25740948]
TP53 (Cellular tumor antigen p53) induces transcription of TGFB1 [ExTRI, GEREDB, IntAct, RegNetwork, TRED, DoRothEA confidence A; PMID 10618379, 12732139, 14514686, 14761612, 16138117, 18593586, 22264233, 23063463, 23706820, 8119773, 8183578]
PPARG (Peroxisome proliferator-activated receptor gamma) represses transcription of TGFB1 [ExTRI, GEREDB, GOA, NTNU.Curated; PMID 12711314, 14693716, 14702344, 16321227, 16611854, 17625041, 17995524, 18615188, 18991162, 31023188]
HIF1A (Hypoxia-inducible factor 1-alpha) induces transcription of TGFB1 [CytReg, ExTRI, GEREDB; PMID 15611046, 16896927, 17053163, 19211927, 21055290, 21057546, 21209004]
RELA (Transcription factor p65) induces transcription of TGFB1 [CytReg, ExTRI; PMID 14600158, 15051419, 16365456, 19385047, 21255844, 23195252, 28148567]
KLF10 (Krueppel-like factor 10) induces transcription of TGFB1 [ExTRI, GEREDB, IntAct, NTNU.Curated, DoRothEA confidence D; PMID 12072443, 12173049, 16463363, 18630508, 19602726, 23178857]
USF1 (Upstream stimulatory factor 1) induces transcription of TGFB1 [CytReg, ExTRI, NTNU.Curated, RegNetwork, TRED, TRRUST, DoRothEA confidence A; PMID 14757763, 15983197, 16457817, 16488890, 18955796, 21389977]
JUND (Transcription factor JunD) induces transcription of TGFB1 [CytReg, ExTRI, TFactS, TRRUST, DoRothEA confidence A; PMID 10843986, 16896927, 19211927, 21515915]
KLF6 (Krueppel-like factor 6) represses transcription of TGFB1 [CytReg, ExTRI, GEREDB, NTNU.Curated; PMID 16611854, 18615188, 19076057, 9837963]
RXRA (Retinoic acid receptor RXR-alpha) induces transcription of TGFB1 [CytReg, ExTRI, NTNU.Curated; PMID 16611854, 18007025, 18615188, 8264664]
SMAD3 (SMAD family member 3) activates (majority of sources) or inhibits TGFB1 [CytReg, ExTRI, NTNU.Curated, RegNetwork, TRED, TRRUST, DoRothEA confidence A; PMID 10708950, 19214138, 26553048, 27974707]
SMAD4 (SMAD family member 4) induces transcription of TGFB1 [ExTRI, NTNU.Curated, RegNetwork, TRED, TRRUST, DoRothEA confidence A; PMID 10843986, 10964912, 15647271, 21968601]
USF2 (Upstream stimulatory factor 2) induces transcription of TGFB1 [CytReg, ExTRI, RegNetwork, TRED, TRRUST, DoRothEA confidence A; PMID 14757763, 15184388, 15983197, 16488890]
AR (Androgen receptor) induces transcription of TGFB1 [CytReg, ExTRI, NTNU.Curated, RegNetwork, TRED, DoRothEA confidence D; PMID 16187311, 18651839, 21350238]
ATF2 (Cyclic AMP-dependent transcription factor ATF-2) induces transcription of TGFB1 [CytReg, ExTRI; PMID 15546613, 17258390, 22542937]
FOSL2 (Fos-related antigen 2) induces transcription of TGFB1 [CytReg, NTNU.Curated, TRRUST, DoRothEA confidence D; PMID 10843986, 16327802, 20427335]
FOXP3 (Forkhead box protein P3) induces transcription of TGFB1 [CytReg, HTRIdb, IntAct; PMID 19797626, 27861999, 20554955]
SMAD2 (SMAD family member 2) induces transcription of TGFB1 [CytReg, ExTRI, KEGG, NTNU.Curated; PMID 11456453, 16284942, 27974707]
SREBF1 (Sterol regulatory element-binding protein 1) induces transcription of TGFB1 [ExTRI, GEREDB, NTNU.Curated; PMID 11875060, 19048273, 22031849]
WT1 (Wilms tumor protein) induces transcription of TGFB1 [CytReg, ExTRI, RegNetwork, TRED, DoRothEA confidence D; PMID 10586431, 21378152, 8058069]
NFKB1 (Nuclear factor NF-kappa-B p105 subunit) represses transcription of TGFB1 [ExTRI, KEGG, NTNU.Curated, TRRUST, DoRothEA confidence D; PMID 15051419, 16365456]
REL (Proto-oncogene c-Rel) induces transcription of TGFB1 [CytReg, ExTRI; PMID 21371435, 23195252]
STAT6 (Signal transducer and activator of transcription 6) induces transcription of TGFB1 [CytReg, ExTRI; PMID 23184467, 27861999]
TFE3 (Transcription factor E3) induces transcription of TGFB1 [CytReg, ExTRI; PMID 20713358, 21389977]
AHR (Aryl hydrocarbon receptor) represses transcription of TGFB1 [ExTRI, NTNU.Curated; PMID 14728982]
ASCL1 (Achaete-scute homolog 1) induces transcription of TGFB1 [ExTRI, NTNU.Curated; PMID 22488473]
ASH1L (Histone-lysine N-methyltransferase ASH1L) induces transcription of TGFB1 [CytReg, TRRUST, DoRothEA confidence D; PMID 22488473]
BCL11B (B-cell lymphoma/leukemia 11B) represses transcription of TGFB1 [Pavlidis2021; PMID 23015591]
CREB1 (Cyclic AMP-responsive element-binding protein 1) induces transcription of TGFB1 [CytReg, KEGG, RegNetwork, TRED, DoRothEA confidence D; PMID 27279449]
DLX2 (Homeobox protein DLX-2) represses transcription of TGFB1 [ExTRI, NTNU.Curated; PMID 21897365]
E2F1 (Transcription factor E2F1) induces transcription of TGFB1 [ExTRI, GEREDB, NTNU.Curated; PMID 9205103]
ELF3 (ETS-related transcription factor Elf-3) induces transcription of TGFB1 [ExTRI, NTNU.Curated; PMID 10644990]
FGF2 (Fibroblast growth factor 2) induces transcription of TGFB1 [SIGNOR; PMID 15780951]
FOSB (Protein FosB) induces transcription of TGFB1 [CytReg, TRRUST, DoRothEA confidence D; PMID 10843986]
FOXO1 (Forkhead box protein O1) induces transcription of TGFB1 [CytReg, Pavlidis2021; PMID 25918228]
GATA6 (Transcription factor GATA-6) represses transcription of TGFB1 [ExTRI, NTNU.Curated; PMID 21127043]
GLI1 (Transcription activator GLI1) induces transcription of TGFB1 [ExTRI, NTNU.Curated; PMID 22859956]
GLI2 (Transcription activator GLI2) induces transcription of TGFB1 [ExTRI, NTNU.Curated; PMID 22859956]
ID1 (DNA-binding protein inhibitor ID-1) represses transcription of TGFB1 [ExTRI, NTNU.Curated; PMID 18583319]
KLF4 (Krueppel-like factor 4) induces transcription of TGFB1 [ExTRI, NTNU.Curated; PMID 23646205]
LMO2 (Rhombotin-2) induces transcription of TGFB1 [CytReg; PMID 27792641]
MKX (Homeobox protein Mohawk) induces transcription of TGFB1 [CytReg; PMID 25332192]
MYC (Myc proto-oncogene protein) induces transcription of TGFB1 [DoRothEA-A, HTRI, HTRIdb, RegNetwork, TRED, DoRothEA confidence A; PMID 12695333]
NANOG (Homeobox protein NANOG) induces transcription of TGFB1 [ExTRI, NTNU.Curated; PMID 24227785]
NFE2L2 (Nuclear factor erythroid 2-related factor 2) induces transcription of TGFB1 [CytReg, ExTRI, GEREDB, NTNU.Curated; PMID 20103708]
PPARA (Peroxisome proliferator-activated receptor alpha) represses transcription of TGFB1 [ExTRI, GEREDB, NTNU.Curated, RegNetwork, TRED, DoRothEA confidence D; PMID 12573136]
PPARD (Peroxisome proliferator-activated receptor delta) induces transcription of TGFB1 [CytReg, ExTRI, NTNU.Curated; PMID 18007025]
PURA (Transcriptional activator protein Pur-alpha) induces transcription of TGFB1 [ExTRI, NTNU.Curated; PMID 9383706]
RARA (Retinoic acid receptor alpha) induces transcription of TGFB1 [ARACNe-GTEx, NTNU.Curated, RegNetwork, TRED, DoRothEA confidence D; PMID 8264664]
SP6 (Transcription factor Sp6) represses transcription of TGFB1 [ExTRI, NTNU.Curated; PMID 19088080]
TFAP4 (Transcription factor AP-4) induces transcription of TGFB1 [CytReg, ExTRI; PMID 12794825]
TGIF1 (Homeobox protein TGIF1) induces transcription of TGFB1 [NTNU.Curated; PMID 16284942]
ZEB1 (Zinc finger E-box-binding homeobox 1) induces transcription of TGFB1 [CytReg; PMID 21389977]
ZNF174 (Zinc finger protein 174) represses transcription of TGFB1 [ExTRI, NTNU.Curated; PMID 7673192]
ZNF8 (Zinc finger protein 8) represses transcription of TGFB1 [ExTRI, NTNU.Curated; PMID 12370310]
Transcription factors without a cited paper, each induces transcription of TGFB1: ARNT [KEGG-MEDICUS]
hsa-miR-663a targets the mRNA of TGFB1 [miRTarBase; PMID 22393947, 27624777, 31572558, 35832307]
hsa-miR-144-3p targets the mRNA of TGFB1 [miRTarBase; PMID 21991303, 33917330]
hsa-miR-211 targets the mRNA of TGFB1 [miRTarBase; PMID 23726841, 32720595]
hsa-miR-29b-1-5p targets the mRNA of TGFB1 [miRTarBase; PMID 27273381, 38934067]
hsa-miR-744-5p targets the mRNA of TGFB1 [miRTarBase; PMID 31643031, 35593122]
hsa-miR-106a-3p targets the mRNA of TGFB1 [miRTarBase; PMID 33917330]
hsa-miR-130a targets the mRNA of TGFB1 [miRTarBase; PMID 24801815]
hsa-miR-133a-3p targets the mRNA of TGFB1 [miRTarBase; PMID 31511493]
hsa-miR-1343-3p targets the mRNA of TGFB1 [miRTarBase; PMID 33194007]
hsa-miR-1468-3p targets the mRNA of TGFB1 [miRTarBase; PMID 32348937]
hsa-miR-182* targets the mRNA of TGFB1 [miRTarBase; PMID 32067333]
hsa-miR-200b* targets the mRNA of TGFB1 [ncRDeathDB; PMID 25228082]
hsa-miR-200b-3p targets the mRNA of TGFB1 [ncRDeathDB; PMID 25228082]
hsa-miR-24-3p targets the mRNA of TGFB1 [miRTarBase; PMID 20945401]
hsa-miR-29b targets the mRNA of TGFB1 [miRTarBase; PMID 27895107]
hsa-miR-30d-3p targets the mRNA of TGFB1 [miRTarBase; PMID 33917330]
hsa-miR-422a targets the mRNA of TGFB1 [miRTarBase; PMID 27779704]
hsa-miR-425-5p targets the mRNA of TGFB1 [miRTarBase; PMID 33073700]
hsa-miR-486-3p targets the mRNA of TGFB1 [miRTarBase; PMID 34080770]
hsa-miR-542-3p targets the mRNA of TGFB1 [miRTarBase; PMID 33785768]
hsa-miR-633 targets the mRNA of TGFB1 [miRTarBase; PMID 20637737]
hsa-miR-744-3p targets the mRNA of TGFB1 [miRTarBase; PMID 31643031]
Small molecules without a cited paper, each acts on TGFB1: 20279, 2733335, 2733526, 3005573, 31703, 36462, 444795, 60838 [CancerDrugsDB]
lincRNA-RoR acts on TGFB1 [ncRDeathDB; PMID 24918061]
Binding partners, no direction known: CCL3 [Cui2007, HPRD, Wang; PMID 8568261]; EIF3I [HPRD, SPIKE; PMID 9813058, 16189514]; EPAS1 [KEGG]; FNTA [HPRD, SPIKE; PMID 8599089, 16189514]; HLF [KEGG]; LAMB1 [SPIKE; PMID 20936779]; LTBP4 [HPRD, SPIKE; PMID 9660815, 16713569]; NR1H3 [KEGG]; PPP1R15A [NetPath, Wang; PMID 14718519]; SMURF1 [ACSN, Wang; PMID 15761148, 21572392, 22949611]; YWHAE [HPRD, SPIKE; PMID 11172812, 16189514]

Intercellular roles and location: ecm, extracellular, intracellular, ligand, receptor, secreted
SIGNOR pathways: Adipogenesis; COVID-19 Causal Network; Colorectal Carcinoma; GPCR_CRC; P38 Signaling; SARS-CoV MAPK PERTURBATION; TGF-beta Signaling; Thyroid Hormone Metabolism; Thyroid cancer; myCAF signaling in PDAC
NetPath pathways: Transforming growth factor beta (TGF-beta) receptor
SignaLink pathways: Receptor tyrosine kinase; TGF